A KEGG ortholog group

Functional classification:
- KEGG Orthology (KO) > Brite Hierarchies > Protein families: signaling and cellular processes > Transporters
- Transporters > Other transporters > Electrochemical potential-driven transporters

This ortholog is UDP-rhamnose/UDP-galactose transporter.
KEGG ortholog K26224
Symbol: URGT

Genes in model organisms:
- Arabidopsis thaliana (thale cress): AT1G21070, AT1G34020, AT1G76670, AT4G09810, NST-K1, AT5G42420
- Oryza sativa japonica (Japanese rice): 4329977, 4338116, 4343722, 4351533, 4351535

Cross-references:
- GO: 0005459
- TC: 2.A.7.9.12 2.A.7.9.13

References:
- Rautengarten C et al. The Golgi localized bifunctional UDP-rhamnose/UDP-galactose transporter family of Arabidopsis. Proc Natl Acad Sci U S A 111:11563-8 (2014) doi:10.1073/pnas.1406073111
- Bakker H et al. Molecular cloning of two Arabidopsis UDP-galactose transporters by complementation of a deficient Chinese hamster ovary cell line. Glycobiology 15:193-201 (2005) doi:10.1093/glycob/cwh159
